Transcription factor: MSX1 (msh homeobox 1)
Organism: Homo sapiens
Source: CollecTRI
Content: signed transcription factor to target gene interactions collected from curated and text-mined resources

Activated targets (8):
- HEY1 (hes related family bHLH transcription factor with YRPW motif 1): TRRUST; PMID 18201699
- BMP2 (bone morphogenetic protein 2): ExTRI, NTNU curated; PMID 10704389
- DLK1 (delta like non-canonical Notch ligand 1): TRRUST; PMID 18201699
- SHH (sonic hedgehog signaling molecule): ExTRI, GEREDB, NTNU curated; PMID 10704389
- BMP4 (bone morphogenetic protein 4): ExTRI, GEREDB, NTNU curated; PMID 10704389, 11023873, 12163415, 12944425, 17973693, 19251632, 21297014, 21546760, 23720046, 8898217
- PTCH1 (patched 1): GEREDB; PMID 10340755
- WNT1 (Wnt family member 1): GEREDB; PMID 12874124
- NOTCH3 (notch receptor 3): TRRUST; PMID 18201699

Repressed targets (11):
- RUNX2 (RUNX family transcription factor 2): GEREDB; PMID 11390985, 15136142
- CALD1 (caldesmon 1): GEREDB, NTNU curated; PMID 17030628
- MYOD1 (myogenic differentiation 1): ExTRI, GEREDB, NTNU curated, SIGNOR; PMID 10529415, 15192231, 7664340
- VDR (vitamin D receptor): GEREDB; PMID 15225812
- MSX1 (msh homeobox 1): ExTRI, NTNU curated; PMID 10215616, 11115394
- DKK1 (dickkopf Wnt signaling pathway inhibitor 1): ExTRI, NTNU curated, Pavlidis2021, TRRUST; PMID 22455953, 25545010
- PITX1 (paired like homeodomain 1): ExTRI, NTNU curated; PMID 16451220
- CGA (glycoprotein hormones, alpha polypeptide): ExTRI, GEREDB, NTNU curated, TFactS, TRRUST; PMID 18379900, 19262020, 23371388
- GNRHR (gonadotropin releasing hormone receptor): ExTRI, NTNU curated; PMID 23371388
- FSHB (follicle stimulating hormone subunit beta): ExTRI, NTNU curated; PMID 19262020
- LHB (luteinizing hormone subunit beta): ExTRI, NTNU curated; PMID 19262020

Targets with no sign in the literature, counted as activated by default (8):
- ZHX2 (zinc fingers and homeoboxes 2): TRRUST; PMID 22078940
- S100A4 (S100 calcium binding protein A4): ExTRI, NTNU curated; PMID 24174222
- H1-5 (H1.5 linker histone, cluster member): ExTRI; PMID 15192231
- TAGLN (transgelin): NTNU curated; PMID 17030628
- CDH2 (cadherin 2): GEREDB; PMID 19843154
- CDKN2D (cyclin dependent kinase inhibitor 2D): GEREDB; PMID 12941628
- SDC1 (syndecan 1): GEREDB; PMID 8898217
- BGLAP (bone gamma-carboxyglutamate protein): ExTRI, NTNU curated; PMID 7809141
